Receptor: IL2RB+IL2RG
Organism: Homo sapiens

Ligands in cell-cell communication lists:
- IL2 (Interleukin-2): listed by CellChatDB (via LIANA), CellChatDB v2, CellPhoneDB (via LIANA), CellPhoneDB v5, Cellinker (via LIANA), LIANA consensus, OmniPath ligrecextra; IL2 signalling; secreted signaling; KEGG: hsa04060; Signaling by Interleukin; ligand-receptor; PMID 10662798, 15265897, 11035066, 8049354